Altered, Reproductive behaviour
Key event 363, AOP-Wiki

Level of organisation: Individual
Component: process reproductive behavior (GO:0019098), action abnormal
Upstream events: Agonism, Estrogen receptor

Part of:
- Estrogen receptor agonism leading to reproductive dysfunction (AOP 29, as adverse outcome)
- organic UV filter and its Photoproducts reproductive toxicity pathways (AOP 616, as key event)